Reaction: NADH (MNXM10) + duroquinone (MNXM17440) + H(+) (MNXM1) = duroquinol (MNXM165173) + NAD(+) (MNXM8)
Mass and charge balanced.

The same reaction in each source database:
- SABIO-RK: NADH + H+ + Duroquinone = NAD+ + Tetramethyl-hydroquinone

Names: nicotine blue oxidoreductase; NADH peroxidase
EC numbers: 1.1.1.328 (nicotine blue oxidoreductase); 1.11.1.1 (NADH peroxidase)
Source identifiers: SABIO-RK 11187
MetaNetX MNXR130298
